RTKN2 (rhotekin 2)
Signalling relations curated in SPIKE. Organism: Homo sapiens.

Interacts with: PACSIN1 (Y2H) [PMID 20936779]